BAY 11-7085
organism not stated, Comparative Toxicogenomics Database, MeSH C416282

BAY 11-7085 results in decreased phosphorylation of protein:
- NFKBIA (PMID 16606632)

Interactions in context:
- BAY 11-7085 inhibits the reaction [[IFNG protein co-treated with nickel sulfate] results in increased expression of IL12A mRNA] (PMID 20525893)
